MNXR202359: reaction in the MetaNetX namespace

Reaction: L-arginyl-[protein] + ADP-1-deoxy-1,O(4)-didehydro-D-ribose = ADP-riboxanated L-argininyl-[protein] + NH4(+)
Not balanced or not checked.
Compounds:
- L-arginyl-[protein] (MNXM1090164; rheaG:10532)
- ADP-1-deoxy-1,O(4)-didehydro-D-ribose (MNXM1378826; chebi:194486), C15H20N5O13P2, charge -1, SMILES NC1=C2N=CN([C@@H]3O[C@H](COP(=O)([O-])OP(=O)([O-])OC[C@H]4[O+]=C[C@H](O)[C@@H]4O)[C@@H](O)[C@H]3O)C2=NC=N1
- ADP-riboxanated L-argininyl-[protein] (MNXM1563294; rheaG:17719)
- NH4(+) (MNXM729302; chebi:28938), H4N, charge 1, SMILES [H][N+]([H])([H])[H]

The same reaction in each source database:
- Rhea 75887: ADP-1-deoxy-1,O(4)-didehydro-D-ribose + L-arginyl-[protein] = ADP-riboxanated L-argininyl-[protein] + NH4(+) + H(+)
